rotenoid biosynthesis I (MetaCyc pathway; reactions matched in BKMS-react)

- no enzyme assigned: rot-2'-enonate = 4'-hydroxy-rot-2'-enonate
   note: natural substrates
   ids: MetaCyc RXN-9059
- no enzyme assigned: rot-2'-enonate = 5'-hydroxy-rot-2'-enonate
   note: natural substrates
   ids: MetaCyc RXN-9060
- no enzyme assigned: rot-2'-enonate + oxidized electron carrier + H+ = rotenone + reduced two electron carrier
   note: natural substrates, generic
   ids: MetaCyc RXN-9061
-  (EC 1.14.99): rotenone + dioxygen + reduced two electron carrier = amorphigenin + H2O + oxidized electron carrier
   note: natural substrates, generic
   ids: MetaCyc RXN-9062
- no enzyme assigned: 4'-hydroxy-rot-2'-enonate + oxidized electron carrier + H+ = amorphigenin + reduced two electron carrier
   note: natural substrates, generic
   ids: MetaCyc RXN-9063
- no enzyme assigned: 5'-hydroxy-rot-2'-enonate + oxidized electron carrier + H+ = amorphigenin + reduced two electron carrier
   note: natural substrates, generic
   ids: MetaCyc RXN-9064
Gene names in square brackets are Swiss-Prot proteins with that EC number.